Pathway figure: The molecular pathway by which FGF21 induces GLUT1 expression through the activation of SRE/ETS signaling cascade in adipocyte
Paper: Fibroblast Growth Factor 21 Induces Glucose Transporter-1 Expression through Activation of the Serum Response Factor/Ets-Like Protein-1 in Adipocytes. Xuan Ge, et al. J Biol Chem. 2011 Oct 7;286(40):34533-34541. PMC3186365, FIGURE 9

Caption: Schematic representation of the molecular pathway by which FGF21 induces GLUT1 expression through the activation of SRE/ETS signaling cascade in adipocyte. FGFR, FGF21 receptor.
